Regulated entity: H2AJ
Type: protein
Organism: Homo sapiens
Identifier: Q9BTM1
Protein name: Histone H2A.J

Curated causal relations that act on it:
- DZIP3 (E3 ubiquitin-protein ligase DZIP3) up-regulates the activity of H2AJ by monoubiquitination at Lys119 (IQAVLLPkKTESQKT).
  Evidence (PMID 18206970; Homo sapiens, HEK-293 cell): 2A-HUB catalyzes monoubiquitination of H2A at lysine 119, functioning as a combinatoric component of the repression machinery required for specific gene regulation programs. Thus, 2A-HUB mediates a selective repression of a specific set of chemokine genes in macrophages, critically modulating migratory responses to TLR activation. H2A monoubiquitination acts to prevent FACT recruitment at the transcriptional promoter region, blocking RNA polymerase II release at the early stage of elongation.
- SLBP (Histone RNA hairpin-binding protein) increases the expression of H2AJ by translation regulation.
  Evidence (PMID 19155325; Homo sapiens, U2-OS cell): Synthesis of mature histone mRNA requires only a single processing reaction: an endonucleolytic cleavage between a conserved stem-loop and a purine-rich downstream element to form the 3' end. The stem-loop binding protein (SLBP) is required for processing, and following processing, histone mRNA is transported to the cytoplasm, where SLBP participates in translation of the histone mRNA We used radiolabeled probes generated by PCR targeting the open reading frame (ORF) to detect histones H2A, H2B, H3, H4, and H1 and used 7SK snRNA as a loading control (Fig. 2A). The abundance of histone H2A, H2B, H3, and H4 mRNAs is reduced to 37% to 70% of control levels in the SLBP knockdown cells when compared to the C2 control.